MNXR131658: S-methyl-5'-thioadenosine phosphorylase

Reaction: 7H-purine + 5-(methylsulfanyl)-alpha-D-ribose 1-phosphate = 5'-Deoxy-5'-(methylthio)-purine-ribonucleoside + phosphate
Not balanced or not checked.
Compounds:
- 7H-purine (MNXM1102325; chebi:17258), C5H4N4, charge 0, SMILES C1=NC=NC2=C1NC=N2
- 5-(methylsulfanyl)-alpha-D-ribose 1-phosphate (MNXM1363840; chebi:58533), C6H11O7PS, charge -2, SMILES CSC[C@H]1O[C@H](OP(=O)([O-])[O-])[C@H](O)[C@@H]1O
- 5'-Deoxy-5'-(methylthio)-purine-ribonucleoside (MNXM166499; sabiorkM:28235)
- phosphate (MNXM9; chebi:43474), HO4P, charge -2, SMILES [H]OP(=O)([O-])[O-]
EC numbers: 2.4.2.28 (S-methyl-5'-thioadenosine phosphorylase)

The same reaction in each source database:
- SABIO-RK 12990: 5-Methylthio-D-ribose 1-phosphate + Purine = Phosphate + 5'-Deoxy-5'-(methylthio)-purine-ribonucleoside
